Target: UMODL1
Organism: Homo sapiens
Identifier: Q5DID0
Protein name: Uromodulin-like 1

Regulation collected from pathway and interaction resources:
AR (Androgen receptor) regulates transcription of UMODL1 [HTRIdb; PMID 20610535]
E2F4 (Transcription factor E2F4) regulates transcription of UMODL1 [HTRIdb; PMID 17531812]
FOXP3 (Forkhead box protein P3) regulates transcription of UMODL1 [HTRIdb; PMID 20554955]

Intercellular roles and location: adhesion, cell surface, ecm, extracellular, intracellular, matrix adhesion, plasma membrane, plasma membrane transmembrane, transmembrane, transmembrane predicted